Possible Homo sapiens genes, matched automatically to the figure's text: CAMKK2, AR, NUP62, 100187907, CTNNB1, NFATC1, BMP2
Possible Mus musculus genes, matched automatically to the figure's text: Camkk2, Ar, Nup62, 106821731, Ctnnb1, Nfatc1, Bsp

Caption: CAMKK2 as a molecular hub downstream in the bone–prostate cancer (PCa) microenvironment. In PCa cells, the androgen receptor (AR) binds to androgen response element (ARE) on CaMKK2 promoter which is situated upstream of the transcriptional start site. Thus, CaMKK2 is a direct transcriptional target of AR and its expression is highly elevated in metastatic PCa. Once transcribed and translated, CaMKK2 binds to AR initiating a positive feedback loop to stimulate AR transcriptional activity in the activation of AR-dependent genes that regulate cell cycle progression such as cyclin D. Additionally, CaMKK2 through its activation of AMPK regulates PCa cell migration. CaMKK2-AMPK signaling pathway also regulates cellular glycolysis via the activation of phosphofructokinase (PFK). This drives PCa cell anabolism and in turn promotes cell proliferation and tumor growth. Furthermore, in CRPCs, CaMKK2 binds to nucleoporin 62 (NUP62) to enter the nucleus, where it along with AR and NUP62 are recruited to the ARE in the promoters of downstream targets such as prostate serum antigen (PSA). PCa cells that metastasize to the bone physically interacts with OBs to alter their organization and function. Although both AR and CaMKK2 are expressed in OBs, whether CaMKK2 operates downstream of AR in these cells is not known. In OBs, CaMKK2 signaling inhibits cyclic adenosine monophosphate (cAMP) production and protein kinase A (PKA) activation. PKA is an important regulator of OB differentiation. Thus, the inhibition of CaMKK2 would relieve this inhibition of PKA signaling and OB differentiation. In osteoclasts (OCs), CaMKK2 signaling through CaMKIV-pCREB activates nuclear factor of activated T cells c1 (NFATc1), which is the master regulator of OC differentiation. In macrophages, CaMKK2 regulates cytoskeletal rearrangement via its regulation of Pyk2. Moreover, CaMKK2-CaMK1 signaling regulates cytokine/chemokine production by macrophages. Thus, CaMKK2 is a key component of AR signaling in PCa cells and additionally regulates multiple cell types that constitute the tumor microenvironment within the bone.
Paper: Androgen Receptor-CaMKK2 Axis in Prostate Cancer and Bone Microenvironment. Ushashi C. Dadwal, et al. Front Endocrinol (Lausanne). 2018;9:335. PMC6015873, F1
Pathway figure: CAMKK2 as a molecular hub downstream in the bone–prostate cancer (PCa) microenvironment
